Organism: Homo sapiens

Regulation collected from pathway and interaction resources:
- HES1 (Transcription factor HES-1) inhibits [this complex] [SIGNOR; PMID 16682003]
- KDM5A (Lysine-specific demethylase 5A) inhibits [this complex] [SIGNOR; PMID 20231316]
- NRARP (Notch-regulated ankyrin repeat-containing protein) inhibits [this complex] [SIGNOR; PMID 11485984]

Intercellular roles and location: intracellular

Target: NOTCH1+NOTCH3+RBPJ
Identifier: complex of P46531_Q06330_Q9UM47